Naa40 (MGI:MGI:1918249)
GO-CAM causal activity model. Organism: Mus musculus.

Annotated activities:
- Naa40 acts causally upstream of or within lipid metabolic process [mutant phenotype: PMID 22231784]